L-lysine biosynthesis via DAP pathway in Thermosipho melanesiensis (strain DSM 12029 / CIP 104789 / BI429)

Class: Amino-acid biosynthesis

Sub-pathway: (S)-tetrahydrodipicolinate from L-aspartate
Step 3 of 4: 4-hydroxy-tetrahydrodipicolinate synthase, gene dapA (Tmel_1875), UniProt A6LP58, EC 4.3.3.7
  L-aspartate 4-semialdehyde + pyruvate = (2S,4S)-4-hydroxy-2,3,4,5-tetrahydrodipicolinate + H2O + H(+) [RHEA:34171]
  Location: Cytoplasm
  Function: Catalyzes the condensation of (S)-aspartate-beta-semialdehyde [(S)-ASA] and pyruvate to 4-hydroxy-tetrahydrodipicolinate (HTPA).
  Evidence for the pathway: by sequence model
Step 4 of 4: 4-hydroxy-tetrahydrodipicolinate reductase, gene dapB (Tmel_1876), UniProt A6LP59, EC 1.17.1.8
  (S)-2,3,4,5-tetrahydrodipicolinate + NAD(+) + H2O = (2S,4S)-4-hydroxy-2,3,4,5-tetrahydrodipicolinate + NADH + H(+) [RHEA:35323]
  (S)-2,3,4,5-tetrahydrodipicolinate + NADP(+) + H2O = (2S,4S)-4-hydroxy-2,3,4,5-tetrahydrodipicolinate + NADPH + H(+) [RHEA:35331]
  Location: Cytoplasm
  Function: Catalyzes the conversion of 4-hydroxy-tetrahydrodipicolinate (HTPA) to tetrahydrodipicolinate.
  Evidence for the pathway: by sequence model

Sub-pathway: LL-2,6-diaminopimelate from (S)-tetrahydrodipicolinate (acetylase route)
Step 1 of 3: 2,3,4,5-tetrahydropyridine-2,6-dicarboxylate N-acetyltransferase, gene dapH (Tmel_1877), UniProt A6LP60, EC 2.3.1.89
  (S)-2,3,4,5-tetrahydrodipicolinate + acetyl-CoA + H2O = L-2-acetamido-6-oxoheptanedioate + CoA [RHEA:13085]
  Evidence for the pathway: by sequence model
